SMN2 (Homo sapiens): relations recorded in PhosphoSitePlus

SMN2 has its phosphorylation controlled by PRKACA [PMID 18691976, 19369195, 19651622, 19691289, 20071362, 20097925 and 15 more]; RPS6KB1 [PMID 34161763].